Candidate Homo sapiens genes, from OCR of the figure and alias matching: PLA2G4A, SELE, MMP8, TLR2, IL6R, VEGFA, CYP19A1, PON1, IL12B, MMP1, IL4R, DHFR, TNFRSF1B, NOS3, PTGS1, TIMP2, MMP9, IL10RA, IL1R1, LTF, IL1RN, IL1R2, MMP2, TNFRSF1A, MMP3, VEGFC, IL18, IL2RA, CTLA4, IL6, ADRB2, IL10, MMP10, TLR7, F7, PLAT, THBS4, AGT, IL1RAP, NFKBIB, BCR, SERPINE1, FGF1, F5, CCL2, NOD2, HSPA1B, HSPA1A, IGF1, NR3C1, HSPG2, TIMP3, IFNG, TSHR, SCNN1A, IL15, IL10RB, STAT5B, STAT5A, THPO, PGRMC1, MTHFD1

Caption: Genes unique for the African American dataset, not studied in relation to pPROM condition are shown in orange. Links projected from ‘Functions and diseases’ (Fx) categories of IPA’s knowledge database are shown in oval shapes at the top of the figure. Lines correspond to functional (arrows) or physical interactions (lines) between proteins. An arrow indicates a regulatory vector. Solid lines imply direct relationships between proteins, dotted lines imply indirect interactions. Relationships include post-translational modifications, transcription regulation, proteolysis or co-expression. Different node shapes represent the following: complexes or unknown (NfkB), cytokines and growth factors (IL8), enzymes (DHFR), peptidases (MMP1), transcription regulators (NFKB1), nuclear receptors (NR3C1), channels (SCNN1A).
Paper: Pathway Analysis of Genetic Factors Associated with Spontaneous Preterm Birth and Pre-Labor Preterm Rupture of Membranes. Antonio Capece, et al. PLoS One. 2014;9(9):e108578. PMC4181300, F2
Pathway figure: Genetic Factors Associated with Spontaneous Preterm Birth and Pre-Labor Preterm Rupture of Membranes
